all-trans-phytofluene + A = all-trans-zeta-carotene + AH2
Rhea reaction RHEA:30607

Left side:
- all-trans-phytofluene: CHEBI:28129; formula C40H62, charge 0; SMILES CC(C)=CCC/C(C)=C/CC/C(C)=C/C=C/C(C)=C/C=C/C=C(\C)CC/C=C(\C)CC/C=C(\C)CCC=C(C)C
- A [hydrogen acceptor]: CHEBI:13193; formula R, charge 0; SMILES *
Right side:
- all-trans-zeta-carotene [all-trans-ζ-carotene]: CHEBI:28068; formula C40H60, charge 0; SMILES CC(C)=CCC/C(C)=C/CC/C(C)=C/C=C/C(C)=C/C=C/C=C(C)/C=C/C=C(\C)CC/C=C(\C)CCC=C(C)C
- AH2 [hydrogen donor]: CHEBI:17499; formula H2R, charge 0; SMILES [H]*[H]
Reaction SMILES (left to right): CC(C)=CCC/C(C)=C/CC/C(C)=C/C=C/C(C)=C/C=C/C=C(\C)CC/C=C(\C)CC/C=C(\C)CCC=C(C)C.*>>CC(C)=CCC/C(C)=C/CC/C(C)=C/C=C/C(C)=C/C=C/C=C(C)/C=C/C=C(\C)CC/C=C(\C)CCC=C(C)C.[H]*[H]
Status: approved, chemically balanced.
Cross-references: MetaCyc RXN-8024; KEGG R04787
Comment: RHEA:30607 part of RHEA:30599 RHEA:30607 part of RHEA:30615 RHEA:30607 part of RHEA:30975 RHEA:30607 part of RHEA:15585

Enzymes curated in Swiss-Prot (3 proteins, 3 organisms):
- Fusarium fujikuroi (Bakanae and foot rot disease fungus) (Gibberella fujikuroi): carB, Phytoene desaturase (Q8X0Z0; physiological direction left-to-right; experimental; PMID:19645721)
- Gibberella fujikuroi (strain CBS 195.34 / IMI 58289 / NRRL A-6831) (Bakanae and foot rot disease fungus) (Fusarium fujikuroi): carB, Phytoene desaturase (S0EPU6; physiological direction left-to-right; experimental; PMID:19645721)
- Neurospora crassa (strain ATCC 24698 / 74-OR23-1A / CBS 708.71 / DSM 1257 / FGSC 987): al-1, Phytoene desaturase (P21334; physiological direction left-to-right; experimental; PMID:11017770)

Literature: PMID:17662111, PMID:8830054, PMID:11017770, PMID:18812228, PMID:11526111, PMID:1400305
